Relations of Homo sapiens MIR1206 in Comparative Toxicogenomics Database, through Pathway Commons

MIR1206 is affected by methylisothiazolinone [PMID 31629900].